# (Gal)2 (GalNAc)1 (Glc)1 (Neu5Ac)6 (Cer)1
KEGG glycan G04219

Properties
* Mass: 2437.2 (Cer)
* Composition: (Gal)2 (GalNAc)1 (Glc)1 (Neu5Ac)6 (Cer)1

Cross-references
* CCSD
* GlyTouCan: G14172AX
* JCGGDB: JCGG-STR001543
